TRIM33 (Homo sapiens): relations recorded in Comparative Toxicogenomics Database
This database curates links between chemicals and genes. Its gene-to-gene pairs are inferred by rule, often only because both genes are linked to the same chemical, so the cited papers may not show a direct effect.

TRIM33 controls expression of CCDC71L; DKK3; FAM180A; FOXL1; LRATD2; MYC; PDE4B.
TRIM33 has its expression controlled by NOG [PMID 27188386].
TRIM33 has its state changed by OGA.
TRIM33 is affected by 2,2',4,4'-Tetrabromodiphenyl ether [PMID 31675489]; 2,4,6-tribromophenol [PMID 31675489]; 4-hydroxyphenyl retinamide [PMID 15958647]; Arsenic [PMID 25304211]; FR900359 [PMID 37730182]; Resveratrol [PMID 23557933]; aflatoxin B1 [PMID 27153756]; all-trans-retinoic acid [PMID 15498508]; aristolochic acid A [PMID 33212167]; benzo[a]pyrene diol epoxide I [PMID 17944540, 19150397]; bisphenol A [PMID 25047013, 30816183, 31675489]; caffeine [PMID 35688186]; cobalt dichloride [PMID 19320972]; copper(II) sulfate [PMID 19549813]; cyclosporin A [PMID 25562108]; decabromodiphenyl ether [PMID 31675489]; dorsomorphin [PMID 27188386]; enzyme inhibitor [PMID 23301498]; isobutanol [PMID 29432896]; ivermectin [PMID 32959892]; leflunomide [PMID 28988120]; methyl methanesulfonate [PMID 23649840]; nickel sulfate [PMID 18651567]; paracetamol [PMID 22230336]; ribonucleotide.
TRIM33 is affected by tamibarotene [PMID 15498508]; trichostatin A [PMID 24935251]; valproic acid [PMID 17963808, 23179753, 25979313, 26272509, 27188386, 28001369 and 1 more].
TRIM33 is in a complex with MYC; TGFBR2.